Pathway: Amino-acid metabolism
Organism: Rattus norvegicus (Rat)

Class: Amino-acid metabolism

Member: Dehydrogenase/reductase SDR family member 6, gene Bdh2, UniProt D4A1J4, EC 1.1.1.-, 1.1.1.30, 1.1.1.104
  4-oxo-L-proline + NADH + H(+) => cis-4-hydroxy-L-proline + NAD(+) [RHEA:13601] PMID:35150746
  (R)-3-hydroxybutanoate + NAD(+) = acetoacetate + NADH + H(+) [RHEA:20521]
  Location: Cytoplasm
  Evidence for the pathway: curator inference (PMID:35150746)
